Pathway figure: Innate immune signaling pathway that recognizes cytosolic DNA in tumor-infiltrating dendritic cells (TIDCs)
Paper: Immune Regulation by Cytosolic DNA Sensors in the Tumor Microenvironment. Keitaro Fukuda, et al. Cancers (Basel). 2023 Apr;15(7). PMC10093344, F1
Candidate Homo sapiens genes, from OCR of the figure and alias matching: CGAS, AIM2, CASP1, IRF3, GSDMD, TNF
